MNXR117672: RXN-12642.c

Reaction: 3-oxoeicosasphinganine + H(+) + NADPH = C20 sphinganine + NADP(+)
Mass and charge balanced.
Compounds:
- 3-oxoeicosasphinganine (MNXM14540; chebi:65073), C20H42NO2, charge 1, SMILES CCCCCCCCCCCCCCCCCC(=O)[C@@H]([NH3+])CO
- H(+) (MNXM1; mnx:PROTON), H, charge 1, SMILES [H+]
- NADPH (MNXM738702; chebi:57783), C21H26N7O17P3, charge -4, SMILES NC(=O)C1=CN([C@@H]2O[C@H](COP(=O)([O-])OP(=O)([O-])OC[C@H]3O[C@@H](N4C=NC5=C4N=CN=C5N)[C@H](OP(=O)([O-])[O-])[C@@H]3O)[C@@H](O)[C@H]2O)C=CC1
- C20 sphinganine (MNXM21816; chebi:64887), C20H44NO2, charge 1, SMILES CCCCCCCCCCCCCCCCC[C@@H](O)[C@@H]([NH3+])CO
- NADP(+) (MNXM5; chebi:58349), C21H25N7O17P3, charge -3, SMILES NC(=O)C1=CC=C[N+]([C@@H]2O[C@H](COP(=O)([O-])OP(=O)([O-])OC[C@H]3O[C@@H](N4C=NC5=C4N=CN=C5N)[C@H](OP(=O)([O-])[O-])[C@@H]3O)[C@@H](O)[C@H]2O)=C1
EC numbers: 1.1.1.102 (3-dehydrosphinganine reductase)

The same reaction in each source database:
- MetaCyc RXN-12642: C20 sphinganine + NADP+ <= C20 3-dehydrosphinganine + NADPH + H+
- Rhea 33695: C20 sphinganine + NADP(+) = 3-oxoeicosasphinganine + NADPH + H(+)
- ModelSEED rxn23070 (RXN-12642.c): NADP + 1,3-eicosanediol, 2-amino- = NADPH + H+ + 2-amino-1-hydroxyicosan-3-one
- ModelSEED rxn23071 (RXN-12642.r): NADP + 1,3-eicosanediol, 2-amino- = NADPH + H+ + 2-amino-1-hydroxyicosan-3-one
